Data on one enzyme class from the literature (BRENDA)
Reaction: quinate + quinone = 3-dehydroquinate + quinol
Natural substrates and products in Gluconobacter oxydans: quinate + pyrroloquinoline-quinone -> 3-dehydroquinate + reduced pyrroloquinoline-quinone (primary enzyme in quinate oxidation) [Adachi 2003b]; QDH shows higher affinity to quinate, Km 1.0 mM, than to shikimate, Km 9.5 mM [Vangnai 2010]; quinate + pyrroloquinoline-quinone -> 3-dehydroquinate + reduced pyrroloquinoline-quinone (QDH shows higher affinity to quinate than to shikimate) [Vangnai 2010]; quinate + pyrroloquinoline quinone <=> 3-dehydroquinate + pyrroloquinoline quinol [Yakushi 2018]
Substrates and products in Gluconobacter oxydans: quinate + potassium ferricyanide -> 3-dehydroquinate + reduced potassium ferricyanide [Adachi 2003a]; quinate + pyrroloquinoline-quinone -> 3-dehydroquinate + reduced pyrroloquinoline-quinone [Adachi 2003b, Vangnai 2010]; quinate + ? -> 3-dehydroquinate + ? (dried cells or dried membrane frations incubated with quinate) [Adachi 2006]; quinate + 2,6-dichlorophenol-indophenol -> 3-dehydroquinate + reduced 2,6-dichlorophenol-indophenol [Vangnai 2010]; quinate + phenazine methosulfate -> 3-dehydroquinate + reduced phenazine methosulfate [Vangnai 2010]; QDH activity is determined by the quinate-dependent ferricyanide reductase assay, QDH activity is also determined using phenazine methosulfate (PMS) and 2,6-dichlorophenolindophenol (DCIP) and measuring spectrophotometrically at 600 nm [Yakushi 2018]
Cofactors in Gluconobacter oxydans: pyrroloquinoline quinone [Adachi 2003a, Adachi 2003b]; pyrroloquinoline-quinone [Vangnai 2010]; pyrroloquinoline quinone (PQQ-dependent dehydrogenase) [Yakushi 2018]
KM in Gluconobacter oxydans: 1 mM for quinate (pH 8.0, temperature not specified in the publication, recombinant enzyme) [Vangnai 2010]
Function in Gluconobacter oxydans: evolution (phylogenetic distribution of QDH with in the membrane-bound, PQQ-dependent proteins of the publicly available Gluconobacter genomes, overview) [Yakushi 2018]; evolution (phylogenetic distribution of QDH with in the membrane-bound, PQQ-dependent proteins of the publicly available Gluconobacter genomes, overview. The genetic sequence of the QDH of NBRC3292 is identical to that of NBRC3244, while the QDH of NBRC3293 is different in 7 amino acids from that of NBRC3244) [Yakushi 2018]; physiological function (Gluconobacter oxydans produces 3-dehydroquinate by oxidation of quinate through a reaction catalyzed by the quinate dehydrogenase (QDH), membrane-bound, pyrroloquinoline quinone (PQQ)-dependent dehydrogenase) [Yakushi 2018]
Localisation in Gluconobacter oxydans: cytoplasmic membrane (at the outer surface) [Adachi 2006]; membrane (transmembrane protein) [Yakushi 2018]
Source tissue in Gluconobacter oxydans: immobilized cell [Adachi 2003b]; cell culture [Adachi 2006]
Subunits in Gluconobacter oxydans: x * 86000, recombinant, unprocessed enzyme, SDS-PAGE [Vangnai 2010]; x * 88600, about, sequence calculation, x * 100000, recombinant enzyme, SDS-PAGE [Yakushi 2018]; prediction of secondary structure of the mRNA [Yakushi 2018]
Molecular weight in Gluconobacter oxydans: 86000 Da (x * 86000, recombinant, unprocessed enzyme, SDS-PAGE) [Vangnai 2010]
pH optimum in Gluconobacter oxydans: 8 (assay at) [Vangnai 2010]; 6 (assay at) [Yakushi 2018]
Temperature optimum in Gluconobacter oxydans: 25 °C (assay at) [Yakushi 2018]
Cloning in Gluconobacter oxydans: gene qdh, DNA and amino acid sequence determination and analysis, sequence comparisons and phylogenetic analysis, expression in pyrroloquinoline quinone synthesizing Pseudomonas putida strain HK5 [Vangnai 2010]; gene quiA, DNA and amino acid sequence determination and analysis, phylogenetic analysis and tree, heterologous expression of QDH in Gluconobacter frateurii, improvement of the heterologous expression of QDH in Gluconobacter strains using a broad-host-range plasmid, best with a long 5'-UTR. Gluconobacter oxydans strain NBRC12528 DELTAadhA::KmR is transformed by triparental mating using Escherichia coli HB101 harboring pRK2013 as the helper strain, Gluconobacter frateurii strain SEI46 (DELTAadhAB) is transformed with the same plasmids by electroporation [Yakushi 2018]; gene quiA, DNA and amino acid sequence determination and analysis, phylogenetic analysis and tree, QDH translates from the second TTG codon: Met-His-Ser-Ile-Asp, heterologous expression of QDH in Gluconobacter frateurii, improvement of the heterologous expression of QDH in Gluconobacter strains using a broad-host-range plasmid, best with a long 5'-UTR. Gluconobacter oxydans strain NBRC12528 DELTAadhA::KmR is transformed by triparental mating using Escherichia coli HB101 harboring pRK2013 as the helper strain, Gluconobacter frateurii strain SEI46 (DELTAadhAB) is transformed with the same plasmids by electroporation. Change of the initiation codon to ATG does not improve QDH activity but results in expression levels similar to those achieved with the wild-type plasmid [Yakushi 2018]
Purification in Gluconobacter oxydans: recombinant enzyme from cell membranes by dilution in 10 mM Tris-HCl, pH 7.5, 1 mM CaCl2, and 1% w/v DDM at the final protein concentration of 10 mg/ml followed by incubation for 30 min at 4°C with gentle mixing and ultracentrifugation at 100000 × g for 30 min at 4°C. The resultant supernatant containing the solubilized membranes is resuspended with the same volume of 10 mM Tris-HCl, pH 7.5, and 1 mM CaCl2. The enzyme is solublized from membranes and purified by anion exchange chromatography, dialysis, and hydroxyapatite chromatography [Yakushi 2018]
Natural substrates and products in Acinetobacter calcoaceticus: the enzyme is formed in presence or absence of quinate in the culture medium, although stronger induction is usually observed in the presence of quinate. The enzyme directly couples with the respiratory chain of the organisms, yielding bioenergy during substrate oxidation [Adachi 2003a]
Substrates and products in Acinetobacter calcoaceticus: D-quinate + tetramethyl-p-phenylenediamine -> 3-dehydroquinate + reduced tetramethyl-p-phenylenediamine (2,6-dichlorophenolindophenol can also act as electron acceptor) [Van Kleef 1988]; no oxidation of glucose, 3-dehydroquinate, 3-dehydroshikimate and myo-inositol [Adachi 2003a]; quinate + 2,6-dichlorophenol indophenol -> 3-dehydroquinate + reduced 2,6-dichlorophenol indophenol (reaction with a combination of phenazine methosulfate and 2,6-dichlorophenol indophenol) [Adachi 2003a]; quinate + phenazine methosulfate -> 3-dehydroquinate + reduced phenazine methosulfate (reaction with a combination of phenazine methosulfate and 2,6-dichlorophenol indophenol) [Adachi 2003a]; quinate + potassium ferricyanide -> 3-dehydroquinate + reduced potassium ferricyanide [Adachi 2003a]; shikimate + 2,6-dichlorophenol indophenol -> 3-dehydroshikimate + reduced 2,6-dichlorophenol indophenol (reaction rate is 74% of that with quinate, reaction with a combination of phenazine methosulfate and 2,6-dichlorophenol indophenol) [Adachi 2003a]; shikimate + phenazine methosulfate -> 3-dehydroshikimate + reduced phenazine methosulfate (reaction rate is 74% of that with quinate, reaction with a combination of phenazine methosulfate and 2,6-dichlorophenol indophenol) [Adachi 2003a]; shikimate + potassium ferricyanide -> 3-dehydroshikimate + reduced potassium ferricyanide (reaction rate is 74% of that with quinate) [Adachi 2003a]
Cofactors in Acinetobacter calcoaceticus: pyrroloquinoline quinone (quinoprotein) [Van Kleef 1988]; pyrroloquinoline quinone [Adachi 2003a]
Metals and ions in Acinetobacter calcoaceticus: divalent metal ion seems necessary [Van Kleef 1988]
Inhibitors (-) in Acinetobacter calcoaceticus: EDTA (inhibits apoenzyme quinate dehydrogenase) [Van Kleef 1988]; quinate dehydrogenase holoenzyme and quinate dehydrogenase apoenzyme after recombination with pyrroloquinoline quinone is not affected by EDTA [Van Kleef 1988]
KM in Acinetobacter calcoaceticus: 0.2 mM for quinate (pH 6.5, 25°C,with potassium ferricyanide or a combination of phenazine methosulfate and 2,6-dichlorophenol indophenol as electron acceptor) [Adachi 2003a]; 0.26 mM for shikimate (pH 6.5, 25°C, with potassium ferricyanide or a combination of phenazine methosulfate and 2,6-dichlorophenol indophenol as electron acceptor) [Adachi 2003a]; 0.52 mM for potassium ferricyanide (pH 6.5, 25°C) [Adachi 2003a]; 0.89 mM for 2,6-dichlorophenol indophenol (pH 6.5, 25°C) [Adachi 2003a]
Specific activity in Acinetobacter calcoaceticus: 5.8 micromol/g wet cells [Van Kleef 1988]; 21 µmol/min/mg [Adachi 2003a]
Localisation in Acinetobacter calcoaceticus: particle-bound (probably) [Van Kleef 1988]; membrane [Adachi 2003a]
Subunits in Acinetobacter calcoaceticus: x * 88000, SDS-PAGE [Adachi 2003a]; on addition of pyrroloquinoline quinone the purified apoenzyme is conveted from a dimer to a monomer [Adachi 2003a]
Molecular weight in Acinetobacter calcoaceticus: 88000 Da (x * 88000, SDS-PAGE) [Adachi 2003a]
pH optimum in Acinetobacter calcoaceticus: 6 (with electron acceptor 2,6-dichlorophenolindophenol) [Van Kleef 1988]; 7.5 (with electron acceptor Wurster's blue) [Van Kleef 1988]; 5-6 (quinate oxidation with potassium ferricyanide or a combination of phenazine methosulfate and 2,6-dichlorophenol indophenol) [Adachi 2003a]
Temperature optimum in Acinetobacter calcoaceticus: 20 °C (assay at) [Van Kleef 1988]
Natural substrates and products in Gluconobacter sp.: quinate + pyrroloquinoline-quinone -> 3-dehydroquinate + reduced pyrroloquinoline-quinone (primary enzyme in quinate oxidation) [Adachi 2003b]
Substrates and products in Gluconobacter sp.: quinate + pyrroloquinoline-quinone -> 3-dehydroquinate + reduced pyrroloquinoline-quinone [Adachi 2003b]
Cofactors in Gluconobacter sp.: pyrroloquinoline quinone [Adachi 2003b]
Localisation in Gluconobacter sp.: membrane [Adachi 2003b]
Source tissue in Gluconobacter sp.: dried cell [Adachi 2003b]; immobilized cell [Adachi 2003b]; resting cell [Adachi 2003b]
Natural substrates and products in Acinetobacter calcoaceticus AC3: the enzyme is formed in presence or absence of quinate in the culture medium, although stronger induction is usually observed in the presence of quinate. The enzyme directly couples with the respiratory chain of the organisms, yielding bioenergy during substrate oxidation [Adachi 2003a]
Substrates and products in Acinetobacter calcoaceticus AC3: no oxidation of glucose, 3-dehydroquinate, 3-dehydroshikimate and myo-inositol [Adachi 2003a]; quinate + 2,6-dichlorophenol indophenol -> 3-dehydroquinate + reduced 2,6-dichlorophenol indophenol (reaction with a combination of phenazine methosulfate and 2,6-dichlorophenol indophenol) [Adachi 2003a]; quinate + phenazine methosulfate -> 3-dehydroquinate + reduced phenazine methosulfate (reaction with a combination of phenazine methosulfate and 2,6-dichlorophenol indophenol) [Adachi 2003a]; quinate + potassium ferricyanide -> 3-dehydroquinate + reduced potassium ferricyanide [Adachi 2003a]
Substrates and products in Acinetobacter sp.: quinate + potassium ferricyanide -> 3-dehydroquinate + reduced potassium ferricyanide [Adachi 2003a]
Cofactors in Acinetobacter sp.: pyrroloquinoline quinone [Adachi 2003a]
Natural substrates and products in Gluconobacter oxydans IFO3244: QDH shows higher affinity to quinate, Km 1.0 mM, than to shikimate, Km 9.5 mM [Vangnai 2010]; quinate + pyrroloquinoline-quinone -> 3-dehydroquinate + reduced pyrroloquinoline-quinone (QDH shows higher affinity to quinate than to shikimate) [Vangnai 2010]
Substrates and products in Gluconobacter oxydans IFO3244: quinate + 2,6-dichlorophenol-indophenol -> 3-dehydroquinate + reduced 2,6-dichlorophenol-indophenol [Vangnai 2010]; quinate + phenazine methosulfate -> 3-dehydroquinate + reduced phenazine methosulfate [Vangnai 2010]; quinate + pyrroloquinoline-quinone -> 3-dehydroquinate + reduced pyrroloquinoline-quinone [Vangnai 2010]
Natural substrates and products in Gluconobacter oxydans IFO 3294: quinate + pyrroloquinoline-quinone -> 3-dehydroquinate + reduced pyrroloquinoline-quinone (primary enzyme in quinate oxidation) [Adachi 2003b]
Substrates and products in Gluconobacter oxydans IFO 3294: quinate + pyrroloquinoline-quinone -> 3-dehydroquinate + reduced pyrroloquinoline-quinone [Adachi 2003b]
Natural substrates and products in Gluconobacter sp. IFO 3244: quinate + pyrroloquinoline-quinone -> 3-dehydroquinate + reduced pyrroloquinoline-quinone (primary enzyme in quinate oxidation) [Adachi 2003b]
Substrates and products in Gluconobacter sp. IFO 3244: quinate + pyrroloquinoline-quinone -> 3-dehydroquinate + reduced pyrroloquinoline-quinone [Adachi 2003b]
Natural substrates and products in Gluconobacter oxydans NBRC3244: quinate + pyrroloquinoline quinone <=> 3-dehydroquinate + pyrroloquinoline quinol [Yakushi 2018]
Substrates and products in Gluconobacter oxydans NBRC3244: QDH activity is determined by the quinate-dependent ferricyanide reductase assay, QDH activity is also determined using phenazine methosulfate (PMS) and 2,6-dichlorophenolindophenol (DCIP) and measuring spectrophotometrically at 600 nm [Yakushi 2018]
Natural substrates and products in Gluconobacter oxydans NBRC3293: quinate + pyrroloquinoline quinone <=> 3-dehydroquinate + pyrroloquinoline quinol [Yakushi 2018]
Substrates and products in Gluconobacter oxydans NBRC3293: QDH activity is determined by the quinate-dependent ferricyanide reductase assay, QDH activity is also determined using phenazine methosulfate (PMS) and 2,6-dichlorophenolindophenol (DCIP) and measuring spectrophotometrically at 600 nm [Yakushi 2018]
Substrates and products in Acinetobacter calcoaceticus LMD 79.41: D-quinate + tetramethyl-p-phenylenediamine -> 3-dehydroquinate + reduced tetramethyl-p-phenylenediamine (2,6-dichlorophenolindophenol can also act as electron acceptor) [Van Kleef 1988]
Substrates and products in Acinetobacter sp. SA1: quinate + potassium ferricyanide -> 3-dehydroquinate + reduced potassium ferricyanide [Adachi 2003a]

Enzyme: EC 1.1.5.8: quinate/shikimate dehydrogenase (quinone).
Class: Oxidoreductases > Acting on the CH-OH group of donors > With a quinone or similar compound as acceptor
Synonyms: dehydrogenase, quinate (pyrroloquinoline-quinone), EC 1.1.99.25, NAD(P)+-independent quinate dehydrogenase, NAD(P)-independent quinate dehydrogenase, PQQ-dependent dehydrogenase, PQQ-QDH, pyrroloquinoline quinone-dependent dehydrogenase, QDH, quiA, quinate dehydrogenase, quinate dehydrogenase (quinone), quinate:pyrroloquinoline-quinone 5-oxidoreductase, quinoprotein quinate dehydrogenase
MetaCyc pathways: quinate degradation I; shikimate degradation I
BRENDA pathways: quinate degradation
KEGG pathways: Biosynthesis of secondary metabolites; Phenylalanine, tyrosine and tryptophan biosynthesis
Protein in Gluconobacter oxydans: IFO 3292 and IFO 3244. No activity in IFP3990, IFO3189, IFO 3287, ATCC 621 and IFO 14819; IFO 3294 [Adachi 2003a]; studied in [Adachi 2003b]; IFO 3244 [Adachi 2006]; B9TTF1 (gene qdh) [Vangnai 2010]; A0A2Z5U248, quiA (A0A2Z5U421) [Yakushi 2018]
Names used in Gluconobacter oxydans: NAD(P)-independent quinate dehydrogenase [Adachi 2003a]; QDH [Adachi 2003a, Adachi 2003b, Adachi 2006, Vangnai 2010, Yakushi 2018]; quinate dehydrogenase [Adachi 2003a, Adachi 2006]; quinoprotein quinate dehydrogenase [Adachi 2003b, Yakushi 2018]; PQQ-QDH [Vangnai 2010]; PQQ-dependent dehydrogenase [Yakushi 2018]; pyrroloquinoline quinone-dependent dehydrogenase [Yakushi 2018]; quiA [Yakushi 2018]
Protein in Acinetobacter calcoaceticus: studied in [Van Kleef 1988]; AC3 [Adachi 2003a]
Names used in Acinetobacter calcoaceticus: NAD(P)-independent quinate dehydrogenase [Adachi 2003a]; QDH [Adachi 2003a]; quinate dehydrogenase [Adachi 2003a]
Protein in Gluconobacter sp.: and strain IFO 3292 [Adachi 2003b]
Names used in Gluconobacter sp.: QDH [Adachi 2003b]; quinoprotein quinate dehydrogenase [Adachi 2003b]
Protein in Acinetobacter calcoaceticus AC3: AC3 [Adachi 2003a]
Protein in Acinetobacter sp.: and strains SA4, SA5, SA6, SA7, SA8, SA9, SA10, SA11, SA12 and SA13, isolated in Thailand [Adachi 2003a]
Names used in Acinetobacter sp.: NAD(P)-independent quinate dehydrogenase [Adachi 2003a]; QDH [Adachi 2003a]; quinate dehydrogenase [Adachi 2003a]
Protein in Gluconobacter oxydans IFO3244: B9TTF1 (gene qdh) [Vangnai 2010]
Protein in Gluconobacter oxydans IFO 3294: studied in [Adachi 2003b]
Protein in Gluconobacter sp. IFO 3244: and strain IFO 3292 [Adachi 2003b]
Protein in Gluconobacter oxydans NBRC3244: quiA (A0A2Z5U421) [Yakushi 2018]
Protein in Gluconobacter oxydans NBRC3293: A0A2Z5U248 [Yakushi 2018]
Protein in Acinetobacter calcoaceticus LMD 79.41: studied in [Van Kleef 1988]
Protein in Acinetobacter sp. SA1: and strains SA4, SA5, SA6, SA7, SA8, SA9, SA10, SA11, SA12 and SA13, isolated in Thailand [Adachi 2003a]
Protein in no activity in Gluconobacter albidus: IFO 3253 [Adachi 2003a]
Protein in no activity in Gluconobacter asaii: IFO 3265, IFO 3275 and IFO 3276 [Adachi 2003a]
Protein in no activity in Gluconobacter cerinus: IFO 3264, IFO 3268, IFo 3262 and IFO 3270 [Adachi 2003a]
Protein in no activity in Gluconobacter dioxyacetonicus: IFO 3271 and IFO 3272 [Adachi 2003a]
Protein in no activity in Gluconobacter frateurii: IFO 3251, IFO 3264, CHM 16, CHM 54 and IFO 3286 [Adachi 2003a]
Protein in no activity in Gluconobacter gluconicus: IFO 3285 [Adachi 2003a]
Protein in no activity in Gluconobacter industrius: IFO 3260-1, IFO 3260-2 and IFO 3261 [Adachi 2003a]
Protein in no activity in Gluconobacter oxydans: IFO 3130, IFO 3172, IFO 3290, IFO 3289, IFO 12528, var. alphaIFO3254, car. alphaIFO 3255, var. alphaIFO 3256, var. alphaIFO 3257 and car. alphaIFO3258 [Adachi 2003a]
Protein in no activity in Gluconobacter sphaericus: IFO 12467 [Adachi 2003a]

References:
[Van Kleef 1988] Van Kleef, M.A.G.; Duine, J.A. Bacterial NAD(P)-independent quinate dehydrogenase is a quinoprotein (1988), Arch. Microbiol., 150, 32-36.
[Adachi 2003a] Adachi, O.; Yoshihara, N.; Tanasupawat, S.; Toyama, H.; Matsushita, K. Purification and characterization of membrane-bound quinoprotein quinate dehydrogenase (2003), Biosci. Biotechnol. Biochem., 67, 2115-2123.
[Adachi 2003b] Adachi, O.; Tanasupawat, S.; Yoshihara, N.; Toyama, H.; Matsushita, K. 3-Dehydroquinate production by oxidative fermentation and further conversion of 3-dehydroquinate to the intermediates in the shikimate pathway (2003), Biosci. Biotechnol. Biochem., 67, 2124-2131.
[Adachi 2006] Adachi, O.; Ano, Y.; Toyama, H.; Matsushita, K. High shikimate production from quinate with two enzymatic systems of acetic acid bacteria (2006), Biosci. Biotechnol. Biochem., 70, 2579-2582.
[Vangnai 2010] Vangnai, A.S.; Promden, W.; De-Eknamkul, W.; Matsushita, K.; Toyama, H. Molecular characterization and heterologous expression of quinate dehydrogenase gene from Gluconobacter oxydans IFO3244 (2010), Biochemistry (Moscow), 75, 452-459.
[Yakushi 2018] Yakushi, T.; Komatsu, K.; Matsutani, M.; Kataoka, N.; Vangnai, A.S.; Toyama, H.; Adachi, O.; Matsushita, K. Improved heterologous expression of the membrane-bound quinoprotein quinate dehydrogenase from Gluconobacter oxydans (2018), Protein Expr. Purif., 145, 100-107 .